Pathway: Biosynthesis of secondary metabolites (part 9 of 29)
KEGG reference pathway map01110

Psilocybin biosynthesis, tryptophan => psilocybin (module M00962):
3. 4-Hydroxytryptamine <=> Norbaeocystin. Reaction R11933: ATP + 4-Hydroxytryptamine <=> ADP + Norbaeocystin [EC 2.7.1.222]. Catalysed by 4-hydroxytryptamine kinase (PSIK, K22435).
4. Norbaeocystin <=> Baeocystin. Reaction R11935: S-Adenosyl-L-methionine + Norbaeocystin <=> S-Adenosyl-L-homocysteine + Baeocystin [EC 2.1.1.345]. Catalysed by psilocybin synthase (PSIM, K22436).
5. Baeocystin <=> Psilocybin. Reaction R11936: S-Adenosyl-L-methionine + Baeocystin <=> S-Adenosyl-L-homocysteine + Psilocybin [EC 2.1.1.345]. Catalysed by psilocybin synthase (PSIM, K22436).
6. Reaction R12142: Psilocybin <=> Psilocin.
7. Psilocin <=> Psilocybin. Reaction R08480: ATP + Psilocin <=> ADP + Psilocybin [EC 2.7.1.222]. Catalysed by 4-hydroxytryptamine kinase (PSIK, K22435).

Fumigaclavine biosynthesis, chanoclavine-I aldehyde => fumigaclavine C (module M00964):
1. Chanoclavine-I aldehyde <=> Dihydrochanoclavine-I aldehyde. Reaction R12090: Dihydrochanoclavine-I aldehyde + NADP+ <=> Chanoclavine-I aldehyde + NADPH + H+ [EC 1.3.1.100]. Catalysed by chanoclavine-I aldehyde reductase (FGAOX3, K19182).
2. Dihydrochanoclavine-I aldehyde => 6,8-Dimethyl-6,7-didehydroergoline. Reaction R12091: Dihydrochanoclavine-I aldehyde + H+ <=> 6,8-Dimethyl-6,7-didehydroergoline + H2O. Non-enzymatic.
3. 6,8-Dimethyl-6,7-didehydroergoline <=> Festuclavine. Reaction R10163: Festuclavine + NAD+ <=> 6,8-Dimethyl-6,7-didehydroergoline + NADH + H+ [EC 1.5.1.44]. Catalysed by festuclavine dehydrogenase (FGAFS, K19183).
4. Reaction R12093: Festuclavine <=> Fumigaclavine B.
5. Fumigaclavine B <=> Fumigaclavine A. Reaction R10200: Acetyl-CoA + Fumigaclavine B <=> CoA + Fumigaclavine A [EC 2.3.1.205]. Catalysed by fumigaclavine B O-acetyltransferase (FGAAT, K19184).
6. Fumigaclavine A <=> Fumigaclavine C. Reaction R10201: Fumigaclavine A + Dimethylallyl diphosphate <=> Fumigaclavine C + Diphosphate [EC 2.5.1.100]. Catalysed by fumigaclavine A dimethylallyltransferase (FGAPT1, K14135).

Bacterioruberin biosynthesis, archaea, lycopene => bacterioruberin (module M01041):
1. Lycopene <=> Dihydroisopentenyldehydrorhodopin. Reaction R12285: Dimethylallyl diphosphate + Lycopene + H2O <=> Dihydroisopentenyldehydrorhodopin + Diphosphate [EC 2.5.1.150]. Catalysed by lycopene elongase/hydratase (dihydrobisanhydrobacterioruberin-forming) (lyeJ, K20616).
2. Dihydroisopentenyldehydrorhodopin <=> Isopentenyldehydrorhodopin. Reaction R12708: Dihydroisopentenyldehydrorhodopin + Acceptor <=> Isopentenyldehydrorhodopin + Reduced acceptor [EC 1.3.99.37]. Catalysed by 1-hydroxy-2-isopentenylcarotenoid 3,4-desaturase (crtD, K20611).
3. Isopentenyldehydrorhodopin <=> Dihydrobisanhydrobacterioruberin. Reaction R12286: Dimethylallyl diphosphate + Isopentenyldehydrorhodopin + H2O <=> Dihydrobisanhydrobacterioruberin + Diphosphate [EC 2.5.1.150]. Catalysed by lycopene elongase/hydratase (dihydrobisanhydrobacterioruberin-forming) (lyeJ, K20616).
4. Dihydrobisanhydrobacterioruberin <=> Bisanhydrobacterioruberin. Reaction R12709: Dihydrobisanhydrobacterioruberin + Acceptor <=> Bisanhydrobacterioruberin + Reduced acceptor [EC 1.3.99.37]. Catalysed by 1-hydroxy-2-isopentenylcarotenoid 3,4-desaturase (crtD, K20611).
5. Bisanhydrobacterioruberin <=> Monoanhydrobacterioruberin. Reaction R12712: Monoanhydrobacterioruberin <=> Bisanhydrobacterioruberin + H2O [EC 4.2.1.161]. Catalysed by bisanhydrobacterioruberin hydratase (cruF, K08977).
6. Monoanhydrobacterioruberin <=> Bacterioruberin. Reaction R12711: Bacterioruberin <=> Monoanhydrobacterioruberin + H2O [EC 4.2.1.161]. Catalysed by bisanhydrobacterioruberin hydratase (cruF, K08977).

Spirilloxanthin biosynthesis, bacteria, lycopene => spirilloxanthin (module M01039):
1. Lycopene <=> 1-Hydroxy-1,2-dihydrolycopene. Reaction R07519: Lycopene + H2O <=> 1-Hydroxy-1,2-dihydrolycopene [EC 4.2.1.131]. Catalysed by carotenoid 1,2-hydratase (crtC, K09844).
2. 1-Hydroxy-1,2-dihydrolycopene <=> 3,4-Dehydrorhodopin. Reaction R07520: 1-Hydroxy-1,2-dihydrolycopene + Acceptor <=> 3,4-Dehydrorhodopin + Reduced acceptor [EC 1.3.99.27]. Catalysed by 1-hydroxycarotenoid 3,4-desaturase (crtD, K09845).
3. 3,4-Dehydrorhodopin <=> Anhydrorhodovibrin. Reaction R07521: 3,4-Dehydrorhodopin + S-Adenosyl-L-methionine <=> Anhydrorhodovibrin + S-Adenosyl-L-homocysteine [EC 2.1.1.210]. Catalysed by demethylspheroidene O-methyltransferase (crtF, K09846).
4. Anhydrorhodovibrin <=> Rhodovibrin. Reaction R07522: Anhydrorhodovibrin + H2O <=> Rhodovibrin [EC 4.2.1.131]. Catalysed by carotenoid 1,2-hydratase (crtC, K09844).
5. Reaction R07523: Rhodovibrin <=> Hydroxyspirilloxanthin [EC 1.3.99.27]. Catalysed by 1-hydroxycarotenoid 3,4-desaturase (crtD, K09845).
6. Hydroxyspirilloxanthin <=> Spirilloxanthin. Reaction R07524: Hydroxyspirilloxanthin + S-Adenosyl-L-methionine <=> Spirilloxanthin + S-Adenosyl-L-homocysteine [EC 2.1.1.210]. Catalysed by demethylspheroidene O-methyltransferase (crtF, K09846).

Ornithine-ammonia cycle (module M00978):
1. Ammonia <=> L-Glutamine. Reaction R00253: ATP + L-Glutamate + Ammonia <=> ADP + Orthophosphate + L-Glutamine [EC 6.3.1.2]. Catalysed by glutamine synthetase (glnA, GLUL, K01915).
2. L-Glutamine <=> Carbamoyl phosphate. Reaction R00575: 2 ATP + L-Glutamine + HCO3- + H2O <=> 2 ADP + Orthophosphate + L-Glutamate + Carbamoyl phosphate [EC 6.3.5.5]. Catalysed by carbamoyl-phosphate synthase (K01954); carbamoyl-phosphate synthase large subunit (carB, CPA2, K01955); carbamoyl-phosphate synthase small subunit (carA, CPA1, K01956); carbamoyl-phosphate synthase / aspartate carbamoyltransferase / dihydroorotase (CAD, K11540); carbamoyl-phosphate synthase / aspartate carbamoyltransferase (URA2, K11541).
3. Carbamoyl phosphate <=> L-Citrulline. Reaction R01398: Carbamoyl phosphate + L-Ornithine <=> Orthophosphate + L-Citrulline [EC 2.1.3.3]. Catalysed by ornithine carbamoyltransferase (OTC, argF, K00611).
4. L-Citrulline <=> N-(L-Arginino)succinate. Reaction R01954: ATP + L-Citrulline + L-Aspartate <=> AMP + Diphosphate + N-(L-Arginino)succinate [EC 6.3.4.5]. Catalysed by argininosuccinate synthase (argG, ASS1, K01940).
5. N-(L-Arginino)succinate <=> L-Arginine. Reaction R01086: N-(L-Arginino)succinate <=> Fumarate + L-Arginine [EC 4.3.2.1]. Catalysed by argininosuccinate lyase (argH, ASL, K01755); argininosuccinate lyase / amino-acid N-acetyltransferase (argHA, K14681).
6. L-Arginine <=> CO2 + Ammonia. Reaction R13308: L-Arginine + 2 H2O <=> L-Ornithine + CO2 + 2 Ammonia [EC 3.5.3.27]. Catalysed by arginine dihydrolase (argZ, K27545); arginine dihydrolase / ornithine cyclodeaminase (argZ, K27542).

Tryptophan biosynthesis, chorismate => tryptophan (module M00023):
1. Chorismate <=> Anthranilate. Reaction R00985: Chorismate + Ammonia <=> Anthranilate + Pyruvate + H2O [EC 4.1.3.27]. Catalysed by anthranilate synthase / indole-3-glycerol phosphate synthase (TRP3, K01656); anthranilate synthase component I (trpE, K01657); anthranilate synthase component II (trpG, K01658); anthranilate synthase/phosphoribosyltransferase (trpGD, K13497); anthranilate synthase / indole-3-glycerol phosphate synthase / phosphoribosylanthranilate isomerase (TRP1, K13501); anthranilate synthase (trpEG, K13503). Alternatively: Reaction R00986: Chorismate + L-Glutamine <=> Anthranilate + Pyruvate + L-Glutamate [EC 4.1.3.27]. Catalysed by anthranilate synthase / indole-3-glycerol phosphate synthase (TRP3, K01656); anthranilate synthase component I (trpE, K01657); anthranilate synthase component II (trpG, K01658); anthranilate synthase/phosphoribosyltransferase (trpGD, K13497); anthranilate synthase / indole-3-glycerol phosphate synthase / phosphoribosylanthranilate isomerase (TRP1, K13501); anthranilate synthase (trpEG, K13503).
2. Anthranilate <=> N-(5-Phospho-D-ribosyl)anthranilate. Reaction R01073: N-(5-Phospho-D-ribosyl)anthranilate + Diphosphate <=> Anthranilate + 5-Phospho-alpha-D-ribose 1-diphosphate [EC 2.4.2.18]. Catalysed by anthranilate phosphoribosyltransferase (trpD, K00766); anthranilate synthase/phosphoribosyltransferase (trpGD, K13497).
3. Reaction R03509: N-(5-Phospho-D-ribosyl)anthranilate <=> 1-(2-Carboxyphenylamino)-1-deoxy-D-ribulose 5-phosphate [EC 5.3.1.24]. Catalysed by phosphoribosylanthranilate isomerase (trpF, K01817); indole-3-glycerol phosphate synthase / phosphoribosylanthranilate isomerase (trpCF, K13498); anthranilate synthase / indole-3-glycerol phosphate synthase / phosphoribosylanthranilate isomerase (TRP1, K13501); phosphoribosyl isomerase A (priA, K24017).
4. 1-(2-Carboxyphenylamino)-1-deoxy-D-ribulose 5-phosphate <=> Indoleglycerol phosphate. Reaction R03508: 1-(2-Carboxyphenylamino)-1-deoxy-D-ribulose 5-phosphate <=> Indoleglycerol phosphate + CO2 + H2O [EC 4.1.1.48]. Catalysed by indole-3-glycerol phosphate synthase (trpC, K01609); anthranilate synthase / indole-3-glycerol phosphate synthase (TRP3, K01656); indole-3-glycerol phosphate synthase / phosphoribosylanthranilate isomerase (trpCF, K13498); anthranilate synthase / indole-3-glycerol phosphate synthase / phosphoribosylanthranilate isomerase (TRP1, K13501).
5. Indoleglycerol phosphate <=> L-Tryptophan. Reaction R02722: L-Serine + Indoleglycerol phosphate <=> L-Tryptophan + D-Glyceraldehyde 3-phosphate + H2O [EC 4.2.1.20]. Catalysed by tryptophan synthase (TRP, K01694); tryptophan synthase alpha chain (trpA, K01695); tryptophan synthase beta chain (trpB, K01696); tryptophan synthase beta chain (trpB, K06001).

Flavanone biosynthesis, phenylalanine => naringenin (module M00137):
1. L-Phenylalanine <=> trans-Cinnamate. Reaction R00697 (PAL, PTAL), as in step 1 of module M00039.
2. trans-Cinnamate <=> 4-Coumarate. Reaction R02253 (CYP73A), as in step 2 of module M00039.
3. 4-Coumarate <=> p-Coumaroyl-CoA. Reaction R01616 (4-coumarate--CoA ligase), as in step 4 of module M00039.
4. p-Coumaroyl-CoA <=> Naringenin chalcone. Reaction R01613: p-Coumaroyl-CoA + 3 Malonyl-CoA <=> Naringenin chalcone + 4 CoA + 3 CO2 [EC 2.3.1.74]. Catalysed by chalcone synthase (CHS, K00660).
5. Naringenin chalcone <=> Naringenin. Reaction R02446: Naringenin <=> Naringenin chalcone [EC 5.5.1.6]. Catalysed by chalcone isomerase (K01859).

Pantothenate biosynthesis, valine/L-aspartate => pantothenate (module M00119):
1. L-Valine <=> 3-Methyl-2-oxobutanoic acid. Reaction R01214 (ilvE), as in step 5 of module M00019.
2. 3-Methyl-2-oxobutanoic acid <=> 2-Dehydropantoate. Reaction R01226: 5,10-Methylenetetrahydrofolate + 3-Methyl-2-oxobutanoic acid + H2O <=> Tetrahydrofolate + 2-Dehydropantoate [EC 2.1.2.11]. Catalysed by 3-methyl-2-oxobutanoate hydroxymethyltransferase (panB, K00606).
3. 2-Dehydropantoate <=> (R)-Pantoate. Reaction R02472: (R)-Pantoate + NADP+ <=> 2-Dehydropantoate + NADPH + H+ [EC 1.1.1.169]. Catalysed by 2-dehydropantoate 2-reductase (panE, apbA, K00077); 2-dehydropantoate 2-reductase (panG, K24263).
4. New starting compound: L-Aspartate <=> beta-Alanine. Reaction R00489: L-Aspartate <=> beta-Alanine + CO2 [EC 4.1.1.11, 4.1.1.15]. Catalysed by aspartate 1-decarboxylase (panD, K01579); glutamate decarboxylase (gadB, gadA, K01580); tyrosine decarboxylase / aspartate 1-decarboxylase (mfnA, adc, K18933); sulfinoalanine decarboxylase / aspartate 1-decarboxylase (GADL1, CSAD, K18966); aspartate 1-decarboxylase (panP, K24264).
5. (R)-Pantoate + beta-Alanine <=> Pantothenate. Reaction R02473: ATP + (R)-Pantoate + beta-Alanine <=> AMP + Diphosphate + Pantothenate [EC 6.3.2.1]. Catalysed by pantoate--beta-alanine ligase (panC, K01918); pantoate ligase / CMP/dCMP kinase (panC-cmk, K13799).

Cyanogenic glycoside biosynthesis, tyrosine => dhurrin (module M00369):
1. L-Tyrosine <=> N-Hydroxy-L-tyrosine. Reaction R00730: L-Tyrosine + Oxygen + [Reduced NADPH---hemoprotein reductase] <=> N-Hydroxy-L-tyrosine + [Oxidized NADPH---hemoprotein reductase] + H2O [EC 1.14.14.36]. Catalysed by tyrosine N-monooxygenase (CYP79A1, K13027).
2. N-Hydroxy-L-tyrosine <=> N,N-Dihydroxy-L-tyrosine. Reaction R04460: N-Hydroxy-L-tyrosine + Oxygen + [Reduced NADPH---hemoprotein reductase] <=> N,N-Dihydroxy-L-tyrosine + [Oxidized NADPH---hemoprotein reductase] + H2O [EC 1.14.14.36]. Catalysed by tyrosine N-monooxygenase (CYP79A1, K13027).
3. N,N-Dihydroxy-L-tyrosine <=> (E)-4-Hydroxyphenylacetaldoxime. Reaction R07190: N,N-Dihydroxy-L-tyrosine <=> (E)-4-Hydroxyphenylacetaldehyde oxime + CO2 + H2O [EC 1.14.14.36]. Catalysed by tyrosine N-monooxygenase (CYP79A1, K13027).
4. (E)-4-Hydroxyphenylacetaldoxime <=> (S)-4-Hydroxymandelonitrile. Reaction R05728: (E)-4-Hydroxyphenylacetaldehyde oxime + [Reduced NADPH---hemoprotein reductase] + Oxygen <=> (S)-4-Hydroxymandelonitrile + [Oxidized NADPH---hemoprotein reductase] + 2 H2O [EC 1.14.14.37]. Catalysed by 4-hydroxyphenylacetaldehyde oxime monooxygenase (CYP71E1, K13029).
5. (S)-4-Hydroxymandelonitrile <=> Dhurrin. Reaction R04296: UDP-glucose + (S)-4-Hydroxymandelonitrile <=> UDP + Dhurrin [EC 2.4.1.85]. Catalysed by cyanohydrin beta-glucosyltransferase (UGT85B1, K13030).

Threonine biosynthesis, aspartate => homoserine => threonine (module M00018):
1. L-Aspartate <=> 4-Phospho-L-aspartate. Reaction R00480 (lysC, thrA, metL, lysAC), as in step 1 of module M00527.
2. 4-Phospho-L-aspartate <=> L-Aspartate 4-semialdehyde. Reaction R02291 (asd), as in step 2 of module M00527.
3. L-Aspartate 4-semialdehyde <=> L-Homoserine. Reaction R01773: L-Homoserine + NAD+ <=> L-Aspartate 4-semialdehyde + NADH + H+ [EC 1.1.1.3]. Catalysed by homoserine dehydrogenase (hom, K00003); bifunctional aspartokinase / homoserine dehydrogenase 1 (thrA, K12524); bifunctional aspartokinase / homoserine dehydrogenase 2 (metL, K12525). Alternatively: Reaction R01775: L-Homoserine + NADP+ <=> L-Aspartate 4-semialdehyde + NADPH + H+ [EC 1.1.1.3]. Catalysed by homoserine dehydrogenase (hom, K00003); bifunctional aspartokinase / homoserine dehydrogenase 1 (thrA, K12524); bifunctional aspartokinase / homoserine dehydrogenase 2 (metL, K12525).
4. L-Homoserine <=> O-Phospho-L-homoserine. Reaction R01771: ATP + L-Homoserine <=> ADP + O-Phospho-L-homoserine [EC 2.7.1.39]. Catalysed by homoserine kinase (thrB, K00872); phosphoserine / homoserine phosphotransferase (thrH, K02203); homoserine kinase type II (thrB2, K02204).
5. O-Phospho-L-homoserine <=> L-Threonine. Reaction R01466: O-Phospho-L-homoserine + H2O <=> L-Threonine + Orthophosphate [EC 4.2.3.1]. Catalysed by threonine synthase (thrC, K01733).

Dihydrokalafungin biosynthesis, octaketide => dihydrokalafungin (module M00779):
1. Octaketide bicyclic intermediate <=> (S)-Chiral alcohol. Reaction R09306: Octaketide bicyclic intermediate + NADPH + H+ <=> (S)-Chiral alcohol + NADP+ [EC 1.1.1.-]. Catalysed by ketoreductase RED1 (actVI1, RED1, K05556).
2. Reaction R09307: (S)-Chiral alcohol <=> (S)-Hemiketal. Catalysed by ketoreductase RED1 (actVI1, RED1, K05556).
3. (S)-Hemiketal <=> (S)-DNPA. Reaction R09308: (S)-Hemiketal <=> (S)-DNPA + H2O [EC 4.2.1.-]. Catalysed by ketoreductase RED1 (actVI1, RED1, K05556); actinorhodin biosynthesis protein ActVIA (actVIA, K14626); dehydratase (actVI3, K14627).
4. Reaction R06695: (S)-DNPA <=> 6-Deoxydihydrokalafungin. Catalysed by enoyl reductase (actVI2, K14628); enoyl reductase (actVI4, K14629).
5. 6-Deoxydihydrokalafungin => Dihydrokalafungin. Reaction R09314: 6-Deoxydihydrokalafungin + Reduced FMN + Oxygen <=> Dihydrokalafungin + FMN + H2O [EC 1.14.14.-]. Catalysed by two-component flavin-dependent monooxygenase (actVA5, K14630). Then: Reaction R05705: Reduced FMN + NAD+ <=> FMN + NADH + H+ [EC 1.5.1.36, 1.5.1.39, 1.5.1.41, 1.5.1.42, 1.5.1.-]. Catalysed by NAD(P)H:FMN oxidoreductase (btrV, btrU, K13562); flavin reductase ActVB (actVB, K14631). Then: Reaction R06696: 6-Deoxydihydrokalafungin + Oxygen <=> Dihydrokalafungin + H2O. Catalysed by C-6 monooxygenase (actVA6, K14632).

Elloramycin biosynthesis, 8-demethyltetracenomycin C => elloramycin A (module M00784):
1. 8-Demethyltetracenomycin C <=> 8-Demethyl-8-alpha-L-rhamnosyltetracenomycin C. Reaction R10955: dTDP-L-rhamnose + 8-Demethyltetracenomycin C <=> dTDP + 8-Demethyl-8-alpha-L-rhamnosyltetracenomycin C [EC 2.4.1.331]. Catalysed by 8-demethyltetracenomycin C L-rhamnosyltransferase (elmGT, K19566).
2. 8-Demethyl-8-alpha-L-rhamnosyltetracenomycin C <=> 8-Demethyl-8-(2-O-methyl-alpha-L-rhamnosyl)tetracenomycin C. Reaction R10956: S-Adenosyl-L-methionine + 8-Demethyl-8-alpha-L-rhamnosyltetracenomycin C <=> S-Adenosyl-L-homocysteine + 8-Demethyl-8-(2-O-methyl-alpha-L-rhamnosyl)tetracenomycin C [EC 2.1.1.305]. Catalysed by 8-demethyl-8-alpha-L-rhamnosyltetracenomycin-C 2'-O-methyltransferase (elmMI, K19567).
3. 8-Demethyl-8-(2-O-methyl-alpha-L-rhamnosyl)tetracenomycin C <=> 8-Demethyl-8-(2,3-di-O-methyl-alpha-L-rhamnosyl)tetracenomycin C. Reaction R10957: S-Adenosyl-L-methionine + 8-Demethyl-8-(2-O-methyl-alpha-L-rhamnosyl)tetracenomycin C <=> S-Adenosyl-L-homocysteine + 8-Demethyl-8-(2,3-di-O-methyl-alpha-L-rhamnosyl)tetracenomycin C [EC 2.1.1.306]. Catalysed by 8-demethyl-8-(2-methoxy-alpha-L-rhamnosyl)tetracenomycin-C 3'-O-methyltransferase (elmMII, K19568).
4. 8-Demethyl-8-(2,3-di-O-methyl-alpha-L-rhamnosyl)tetracenomycin C <=> 8-Demethyl-8-(2,3,4-tri-O-methyl-alpha-L-rhamnosyl)tetracenomycin C. Reaction R10958: S-Adenosyl-L-methionine + 8-Demethyl-8-(2,3-di-O-methyl-alpha-L-rhamnosyl)tetracenomycin C <=> S-Adenosyl-L-homocysteine + 8-Demethyl-8-(2,3,4-tri-O-methyl-alpha-L-rhamnosyl)tetracenomycin C [EC 2.1.1.307]. Catalysed by 8-demethyl-8-(2,3-dimethoxy-alpha-L-rhamnosyl)tetracenomycin-C 4'-O-methyltransferase (elmMIII, K19569).
5. 8-Demethyl-8-(2,3,4-tri-O-methyl-alpha-L-rhamnosyl)tetracenomycin C <=> Elloramycin A. Reaction R10959: S-Adenosyl-L-methionine + 8-Demethyl-8-(2,3,4-tri-O-methyl-alpha-L-rhamnosyl)tetracenomycin C <=> S-Adenosyl-L-homocysteine + Elloramycin A [EC 2.1.1.-]. Catalysed by 8-demethyl-8-(2,3,4-trimethoxy-alpha-L-rhamnosyl)tetracenomycin-C O-methyltransferase (elmD, K19570).

Paspaline biosynthesis, geranylgeranyl-PP + indoleglycerol phosphate => paspaline (module M00661):
1. Geranylgeranyl diphosphate + Indoleglycerol phosphate <=> 3-Geranylgeranylindole. Reaction R10349: Geranylgeranyl diphosphate + Indoleglycerol phosphate <=> 3-Geranylgeranylindole + D-Glyceraldehyde 3-phosphate + Diphosphate. Catalysed by geranylgeranyldiphosphate transferase (PAXC, ATMC, K18385).
2. 3-Geranylgeranylindole <=> 10,11-Epoxy-3-geranylgeranylindole. Reaction R10350: 3-Geranylgeranylindole + Oxygen + NADPH + H+ <=> 10,11-Epoxy-3-geranylgeranylindole + NADP+ + H2O [EC 1.14.13.-]. Catalysed by FAD dependent monooxygenase (PAXM, ATMM, K18386).
3. Reaction R10352: 10,11-Epoxy-3-geranylgeranylindole <=> Emindole SB. Catalysed by paspaline synthase (PAXB, ATMB, K18387).
4. Emindole SB <=> 14,15-Epoxyemindole SB. Reaction R10351: Emindole SB + Oxygen + NADPH + H+ <=> 14,15-Epoxyemindole SB + NADP+ + H2O [EC 1.14.13.-]. Catalysed by FAD dependent monooxygenase (PAXM, ATMM, K18386).
5. Reaction R10353: 14,15-Epoxyemindole SB <=> Paspaline. Catalysed by paspaline synthase (PAXB, ATMB, K18387).

Oleandomycin biosynthesis, malonyl-CoA + methylmalonyl-CoA => 8,8a-deoxyoleandolide => oleandomycin (module M00775):
1. Malonyl-CoA + Methylmalonyl-CoA <=> 8,8a-Deoxyoleandolide. Reaction R06453: Malonyl-CoA + 6 Methylmalonyl-CoA + 6 NADPH + 6 H+ <=> 8,8a-Deoxyoleandolide + 7 CoA + 7 CO2 + H2O + 6 NADP+. Catalysed by 8,8a-deoxyoleandolide synthase 1 (oleAI, K16007); 8,8a-deoxyoleandolide synthase 2 (oleAII, K24565); 8,8a-deoxyoleandolide synthase 3 (oleAIII, K24566).
2. 8,8a-Deoxyoleandolide <=> Oleandolide. Reaction R06454: 8,8a-Deoxyoleandolide + 2 NADPH + 2 H+ + 2 Oxygen <=> Oleandolide + 2 NADP+ + 3 H2O. Catalysed by cytochrome P450 monooxygenase OleP (oleP, CYP107D, K16008).
3. Oleandolide <=> L-Olivosyl-oleandolide. Reaction R06455: Oleandolide + dTDP-L-olivose <=> L-Olivosyl-oleandolide + dTDP. Catalysed by glycosyltransferase OleGII (oleGII, K16009).
4. L-Olivosyl-oleandolide <=> L-Oleandrosyl-oleandolide. Reaction R06456: L-Olivosyl-oleandolide + S-Adenosyl-L-methionine <=> L-Oleandrosyl-oleandolide + S-Adenosyl-L-homocysteine [EC 2.1.1.239]. Catalysed by L-olivosyl-oleandolide 3-O-methyltransferase (oleY, K13320).
5. L-Oleandrosyl-oleandolide <=> Oleandomycin. Reaction R06457: L-Oleandrosyl-oleandolide + dTDP-D-desosamine <=> Oleandomycin + dTDP. Catalysed by desosaminyltransferase OleGI (oleGI, K16010).

dTDP-L-mycarose biosynthesis (module M00798):
1. dTDP-4-oxo-6-deoxy-D-glucose <=> dTDP-3,4-dioxo-2,6-dideoxy-D-glucose. Reaction R05518: dTDP-4-oxo-6-deoxy-D-glucose <=> dTDP-3,4-dioxo-2,6-dideoxy-D-glucose + H2O [EC 4.2.1.159]. Catalysed by dTDP-4-dehydro-6-deoxy-alpha-D-glucopyranose 2,3-dehydratase (evaA, eryBVI, K16435).
2. dTDP-3,4-dioxo-2,6-dideoxy-D-glucose <=> dTDP-4-oxo-2,6-dideoxy-D-allose. Reaction R11051: dTDP-3,4-dioxo-2,6-dideoxy-D-glucose + NADPH + H+ <=> dTDP-4-oxo-2,6-dideoxy-D-allose + NADP+ [EC 1.1.1.-]. Catalysed by NDP-hexose C3-ketoreductase / dTDP-4-oxo-2-deoxy-alpha-D-pentos-2-ene 2,3-reductase (eryBII, tylCII, K13315).
3. dTDP-4-oxo-2,6-dideoxy-D-allose <=> dTDP-3-methyl-4-oxo-2,6-dideoxy-D-glucose. Reaction R08933: S-Adenosyl-L-methionine + dTDP-4-oxo-2,6-dideoxy-D-allose <=> S-Adenosyl-L-homocysteine + dTDP-3-methyl-4-oxo-2,6-dideoxy-D-glucose [EC 2.1.1.-]. Catalysed by NDP-4-keto-2,6-dideoxyhexose 3-C-methyltransferase (eryBIII, tylCIII, K13317).
4. Reaction R08934: dTDP-3-methyl-4-oxo-2,6-dideoxy-D-glucose <=> dTDP-3-methyl-4-oxo-2,6-dideoxy-L-allose [EC 5.1.3.-]. Catalysed by NDP-hexose 5-epimerase (tylCVII, tylK, K13316); 5-epimerase (evaD, eryBVII, K16438).
5. dTDP-3-methyl-4-oxo-2,6-dideoxy-L-allose <=> dTDP-L-mycarose. Reaction R06436: dTDP-3-methyl-4-oxo-2,6-dideoxy-L-allose + NADPH + H+ <=> dTDP-L-mycarose + NADP+ [EC 1.1.1.-]. Catalysed by dTDP-4-keto-6-deoxy-L-hexose 4-reductase (eryBIV, tylCIV, K13318).

dTDP-L-oleandrose biosynthesis (module M00799):
1. dTDP-4-oxo-6-deoxy-D-glucose <=> dTDP-3,4-dioxo-2,6-dideoxy-D-glucose. Reaction R05518 (evaA), as in step 1 of module M00798.
2. dTDP-3,4-dioxo-2,6-dideoxy-D-glucose <=> dTDP-4-oxo-2,6-dideoxy-D-allose. Reaction R11051 (eryBII), as in step 2 of module M00798.
3. Reaction R06433: dTDP-4-oxo-2,6-dideoxy-D-allose <=> dTDP-4-oxo-2,6-dideoxy-L-mannose [EC 5.1.3.-]. Catalysed by 5-epimerase (evaD, eryBVII, K16438).
4. dTDP-4-oxo-2,6-dideoxy-L-mannose <=> dTDP-3-O-methyl-4-oxo-2,6-dideoxy-L-mannose. Reaction R11041: S-Adenosyl-L-methionine + dTDP-4-oxo-2,6-dideoxy-L-mannose <=> S-Adenosyl-L-homocysteine + dTDP-3-O-methyl-4-oxo-2,6-dideoxy-L-mannose [EC 2.1.1.-]. Catalysed by 3-O-methyltransferase (aveBVII, avrH, K19856).
5. Reaction R11042: dTDP-3-O-methyl-4-oxo-2,6-dideoxy-L-mannose <=> dTDP-L-oleandrose. Catalysed by dTDP-4-keto-6-deoxy-L-hexose 4-reductase (aveBIV, avrE, K19857).

dTDP-D-forosamine biosynthesis (module M00802):
1. dTDP-4-oxo-6-deoxy-D-glucose <=> dTDP-3,4-dioxo-2,6-dideoxy-D-glucose. Reaction R05518 (evaA), as in step 1 of module M00798.
2. dTDP-3,4-dioxo-2,6-dideoxy-D-glucose <=> dTDP-4-oxo-2,6-dideoxy-D-glucose. Reaction R05526: dTDP-3,4-dioxo-2,6-dideoxy-D-glucose + NADPH + H+ <=> dTDP-4-oxo-2,6-dideoxy-D-glucose + NADP+ [EC 1.1.1.384]. Catalysed by dTDP-3,4-didehydro-2,6-dideoxy-alpha-D-glucose 3-reductase (spnN, oleW, K13327).
3. dTDP-4-oxo-2,6-dideoxy-D-glucose <=> dTDP-4-oxo-2,3,6-trideoxy-D-glucose. Reaction R08930: dTDP-4-oxo-2,6-dideoxy-D-glucose + Reduced ferredoxin + H+ <=> dTDP-4-oxo-2,3,6-trideoxy-D-glucose + H2O + Oxidized ferredoxin [EC 4.2.1.164]. Catalysed by dTDP-4-dehydro-2,6-dideoxy-D-glucose 3-dehydratase (spnQ, K13328).
4. dTDP-4-oxo-2,3,6-trideoxy-D-glucose <=> dTDP-4-amino-2,3,4,6-tetradeoxy-D-glucose. Reaction R08931: dTDP-4-oxo-2,3,6-trideoxy-D-glucose + L-Glutamate <=> dTDP-4-amino-2,3,4,6-tetradeoxy-D-glucose + 2-Oxoglutarate [EC 2.6.1.110]. Catalysed by dTDP-4-dehydro-2,3,6-trideoxy-D-glucose 4-aminotransferase (spnR, K13329).
5. dTDP-4-amino-2,3,4,6-tetradeoxy-D-glucose <=> dTDP-D-forosamine. Reaction R08932: dTDP-4-amino-2,3,4,6-tetradeoxy-D-glucose + 2 S-Adenosyl-L-methionine <=> dTDP-D-forosamine + 2 S-Adenosyl-L-homocysteine [EC 2.1.1.324]. Catalysed by dTDP-4-amino-2,3,4,6-tetradeoxy-D-glucose N,N-dimethyltransferase (spnS, K13330).

dTDP-L-megosamine biosynthesis (module M00800):
1. dTDP-4-oxo-6-deoxy-D-glucose <=> dTDP-3,4-dioxo-2,6-dideoxy-D-glucose. Reaction R05518 (evaA), as in step 1 of module M00798.
2. dTDP-3,4-dioxo-2,6-dideoxy-D-glucose <=> dTDP-3-amino-2,3,6-trideoxy-4-keto-D-glucose. Reaction R06631: dTDP-3,4-dioxo-2,6-dideoxy-D-glucose + L-Glutamate <=> dTDP-3-amino-2,3,6-trideoxy-4-keto-D-glucose + 2-Oxoglutarate [EC 2.6.1.-]. Catalysed by dTDP-3-amino-2,3,6-trideoxy-4-keto-D-glucose/dTDP-3-amino-3,4,6-trideoxy-alpha-D-glucose/dTDP-2,6-dideoxy-D-kanosamine transaminase (evaB, megDII, K16436).
